REM2 (Homo sapiens): relations recorded in Comparative Toxicogenomics Database

REM2 is affected by 15-acetyldeoxynivalenol [PMID 23792671]; 17beta-estradiol [PMID 22217510]; BKM120 [PMID 36139627]; Silver [PMID 26014281]; aristolochic acid A [PMID 33212167]; benzo[a]pyrene [PMID 27901495]; benzo[a]pyrene diol epoxide I [PMID 20382639]; cadmium atom [PMID 35301059]; cisplatin [PMID 27392435]; methotrexate [PMID 24449571]; methylisothiazolinone [PMID 31629900]; norethisterone acetate [PMID 22217510]; ozone [PMID 35430440]; sotorasib [PMID 36139627]; trametinib [PMID 36139627]; valproic acid [PMID 28001369, 29427782].